5-chloromethylfluorescein
Homo sapiens, Comparative Toxicogenomics Database, MeSH C069306

Interactions in context:
- ABCC2 protein affects the transport of [5-chloromethylfluorescein co-treated with Glutathione] (PMID 16049127)
